A pathway in Homo sapiens.

Steps of the pathway:
- [SARS-CoV-2 ORFs] -> nsp9:nsp10 complex (dashed line)
- nsp9:nsp10 complex => NKRF
- NKRF -| (CD4, CD8B, CD8A, CD2)
- NKRF -| (HLA-DRA, HLA-DRB1, HLA-DRB4, HLA-DRB5)
- NKRF -| (CD247, CD3G, CD3E, TRBC1, TRAC)
- NKRF -| (IGLC2, IGHE, IGLL1, IGHG4, IGHG2, IGHG1)
- NKRF drives transcription or translation of (IL8 (CXCL8), IL6)
- NKRF drives transcription or translation of (PRG3, CRP, MMP25, LBP, NLRP1)
- NKRF -| (LCK, ZAP70, FYN)

Gene products (30): IGLC2, IGHE, HLA-DRA, CD4, CD8B, HLA-DRB1, IGLL1, PRG3, CD8A, CRP, MMP25, LBP, HLA-DRB4, IGHG4, CXCL8, IGHG2, NKRF, CD2, NLRP1, HLA-DRB5, IGHG1, IL6, CD247, CD3G, LCK, CD3E, ZAP70, TRBC1, FYN, TRAC

Pathway name: Pathogenesis of SARS-CoV-2 mediated by nsp9-nsp10 complex
Homo sapiens pathway, WikiPathways WP4884
Classified as: disease pathway; inflammatory response pathway; severe acute respiratory syndrome; viral infectious disease; COVID-19; regulatory pathway

Virus-host interactome and proteomic survey of PMBCs from COVID-19 patients reveal potential virulence factors influencing SARS-CoV-2 pathogenesis

Linked pathways: SARS-CoV-2 ORFs
Diagram labels: Legend; Chemotaxis; TCR signaling kinases; MHC class II molecules; T cell surface molecules; T cell receptor (TCR) subunits; Immunoglobulin subunits; Neutrophil activation
Literature for components:
- nsp9: PMID 32838362
References:
- Qiming Liang et al. (2020) Virus-host interactome and proteomic survey of PMBCs from COVID-19 patients reveal potential virulence factors influencing SARS-CoV-2 pathogenesis https://doi.org/10.1101/2020.03.31.019216. PMID 32838362